succinylglutamate-semialdehyde dehydrogenase
Rhea reaction RHEA:10812

Enzyme classification: EC 1.2.1.71, succinylglutamate-semialdehyde dehydrogenase
Equation: N-succinyl-L-glutamate 5-semialdehyde + NAD(+) + H2O = N-succinyl-L-glutamate + NADH + 2 H(+)
Left side:
- N-succinyl-L-glutamate 5-semialdehyde [N-succinyl-L-glutamic 5-semialdehyde(2−)]: CHEBI:58520; formula C9H11NO6, charge -2; SMILES O=CCC[C@H](NC(=O)CCC(=O)[O-])C(=O)[O-]
- NAD(+) [NAD(1−)]: CHEBI:57540; formula C21H26N7O14P2, charge -1; SMILES NC(=O)c1ccc[n+]([C@@H]2O[C@H](COP(=O)([O-])OP(=O)([O-])OC[C@H]3O[C@@H](n4cnc5c(N)ncnc54)[C@H](O)[C@@H]3O)[C@@H](O)[C@H]2O)c1
- H2O [water]: CHEBI:15377; formula H2O, charge 0; SMILES O
Right side:
- N-succinyl-L-glutamate [N-(3-carboxylatopropanoyl)-L-glutamate(3−)]: CHEBI:58763; formula C9H10NO7, charge -3; SMILES O=C([O-])CCC(=O)N[C@@H](CCC(=O)[O-])C(=O)[O-]
- NADH [NADH(2−)]: CHEBI:57945; formula C21H27N7O14P2, charge -2; SMILES NC(=O)C1=CN([C@@H]2O[C@H](COP(=O)([O-])OP(=O)([O-])OC[C@H]3O[C@@H](n4cnc5c(N)ncnc54)[C@H](O)[C@@H]3O)[C@@H](O)[C@H]2O)C=CC1
- 2 x H(+) [hydron]: CHEBI:15378; formula H, charge 1; SMILES [H+]
Reaction SMILES (left to right): O=CCC[C@H](NC(=O)CCC(=O)[O-])C(=O)[O-].NC(=O)C1=CC=C[N+]([C@@H]2O[C@H](COP(=O)([O-])OP(=O)([O-])OC[C@H]3O[C@@H](N4C=NC5=C4N=CN=C5N)[C@H](O)[C@@H]3O)[C@@H](O)[C@H]2O)=C1.[H]O[H]>>O=C([O-])CCC(=O)N[C@@H](CCC(=O)[O-])C(=O)[O-].NC(=O)C1=CN([C@@H]2O[C@H](COP(=O)([O-])OP(=O)([O-])OC[C@H]3O[C@@H](N4C=NC5=C4N=CN=C5N)[C@H](O)[C@@H]3O)[C@@H](O)[C@H]2O)C=CC1.[H+].[H+]
Status: approved, chemically balanced.
Gene Ontology function: GO:0043824 succinylglutamate-semialdehyde dehydrogenase (NAD+) activity
Cross-references: MetaCyc SUCCGLUALDDEHYD-RXN; KEGG R05049
Specific form of: an aldehyde + NAD(+) + H2O = a carboxylate + NADH + 2 H(+) (RHEA:16185)

Enzymes curated in Swiss-Prot (134 proteins, 131 organisms):
- Acinetobacter baylyi (strain ATCC 33305 / BD413 / ADP1): astD, N-succinylglutamate 5-semialdehyde dehydrogenase (Q6FCQ0; by sequence model)
- Aeromonas hydrophila subsp. hydrophila (strain ATCC 7966 / DSM 30187 / BCRC 13018 / CCUG 14551 / JCM 1027 / KCTC 2358 / NCIMB 9240 / NCTC 8049): astD, N-succinylglutamate 5-semialdehyde dehydrogenase (A0KN18; by sequence model)
- Aeromonas salmonicida (strain A449): astD, N-succinylglutamate 5-semialdehyde dehydrogenase (A4SK35; by sequence model)
- Aliivibrio fischeri (strain ATCC 700601 / ES114) (Vibrio fischeri): astD, N-succinylglutamate 5-semialdehyde dehydrogenase (Q5E2G9; by sequence model)
- Aliivibrio fischeri (strain MJ11) (Vibrio fischeri): astD, N-succinylglutamate 5-semialdehyde dehydrogenase (B5FBM2; by sequence model)
- Aliivibrio salmonicida (strain LFI1238) (Vibrio salmonicida (strain LFI1238)): astD, N-succinylglutamate 5-semialdehyde dehydrogenase (B6EML5; by sequence model)
- Burkholderia ambifaria (strain ATCC BAA-244 / DSM 16087 / CCUG 44356 / LMG 19182 / AMMD) (Burkholderia cepacia (strain AMMD)): astD, N-succinylglutamate 5-semialdehyde dehydrogenase (Q0BGV0; by sequence model)
- Burkholderia ambifaria (strain MC40-6): astD, N-succinylglutamate 5-semialdehyde dehydrogenase (B1YW19; by sequence model)
- Burkholderia cenocepacia (strain ATCC BAA-245 / DSM 16553 / LMG 16656 / NCTC 13227 / J2315 / CF5610) (Burkholderia cepacia (strain J2315)): astD, N-succinylglutamate 5-semialdehyde dehydrogenase (B4ECZ8; by sequence model)
- Burkholderia cenocepacia (strain HI2424): astD, N-succinylglutamate 5-semialdehyde dehydrogenase (A0K608; by sequence model)
- Burkholderia lata (strain ATCC 17760 / DSM 23089 / LMG 22485 / NCIMB 9086 / R18194 / 383): astD, N-succinylglutamate 5-semialdehyde dehydrogenase (Q39I25; by sequence model)
- Burkholderia mallei (strain ATCC 23344): astD, N-succinylglutamate 5-semialdehyde dehydrogenase (Q62LN5; by sequence model)
- Burkholderia mallei (strain SAVP1): astD, N-succinylglutamate 5-semialdehyde dehydrogenase (A1V675; by sequence model)
- Burkholderia multivorans (strain ATCC 17616 / 249): astD, N-succinylglutamate 5-semialdehyde dehydrogenase (A9AD19; by sequence model)
- Burkholderia orbicola (strain AU 1054): astD, N-succinylglutamate 5-semialdehyde dehydrogenase (Q1BXP1; by sequence model)
- Burkholderia orbicola (strain MC0-3): astD, N-succinylglutamate 5-semialdehyde dehydrogenase (B1JYT5; by sequence model)
- Burkholderia pseudomallei (strain 1106a): astD, N-succinylglutamate 5-semialdehyde dehydrogenase (A3NXG2; by sequence model)
- Burkholderia pseudomallei (strain 1710b): astD, N-succinylglutamate 5-semialdehyde dehydrogenase (Q3JQC6; by sequence model)
- Burkholderia pseudomallei (strain 668): astD, N-succinylglutamate 5-semialdehyde dehydrogenase (A3NBM7; by sequence model)
- Burkholderia pseudomallei (strain K96243): astD, N-succinylglutamate 5-semialdehyde dehydrogenase (Q63SD7; by sequence model)
- Burkholderia thailandensis (strain ATCC 700388 / DSM 13276 / CCUG 48851 / CIP 106301 / E264): astD, N-succinylglutamate 5-semialdehyde dehydrogenase (Q2SXN9; by sequence model)
- Burkholderia vietnamiensis (strain G4 / LMG 22486) (Burkholderia cepacia (strain R1808)): astD, N-succinylglutamate 5-semialdehyde dehydrogenase (A4JCW0; by sequence model)
- Caulobacter sp. (strain K31): astD, N-succinylglutamate 5-semialdehyde dehydrogenase (B0T8I8; by sequence model)
- Caulobacter vibrioides (strain ATCC 19089 / CIP 103742 / CB 15) (Caulobacter crescentus): astD2, N-succinylglutamate 5-semialdehyde dehydrogenase 2 (Q9A7W2; by sequence model); astD1, N-succinylglutamate 5-semialdehyde dehydrogenase 1 (Q9AAL5; by sequence model)
- Chromobacterium violaceum (strain ATCC 12472 / DSM 30191 / JCM 1249 / CCUG 213 / NBRC 12614 / NCIMB 9131 / NCTC 9757 / MK): astD, N-succinylglutamate 5-semialdehyde dehydrogenase (Q7NXX7; by sequence model)
- Chromohalobacter israelensis (strain ATCC BAA-138 / DSM 3043 / CIP 106854 / NCIMB 13768 / 1H11) (Chromohalobacter salexigens): astD, N-succinylglutamate 5-semialdehyde dehydrogenase (Q1QTQ7; by sequence model)
- Citrobacter koseri (strain ATCC BAA-895 / CDC 4225-83 / SGSC4696): astD, N-succinylglutamate 5-semialdehyde dehydrogenase (A8AHD8; by sequence model)
- Colwellia psychrerythraea (strain 34H / ATCC BAA-681) (Vibrio psychroerythus): astD, N-succinylglutamate 5-semialdehyde dehydrogenase (Q488Y0; by sequence model)
- Cronobacter sakazakii (strain ATCC BAA-894) (Enterobacter sakazakii): astD, N-succinylglutamate 5-semialdehyde dehydrogenase (A7MNV8; by sequence model)
- Ectopseudomonas mendocina (strain ymp) (Pseudomonas mendocina): astD, N-succinylglutamate 5-semialdehyde dehydrogenase (A4XWE7; by sequence model)
- Enterobacter sp. (strain 638): astD, N-succinylglutamate 5-semialdehyde dehydrogenase (A4W9J7; by sequence model)
- Erwinia tasmaniensis (strain DSM 17950 / CFBP 7177 / CIP 109463 / NCPPB 4357 / Et1/99): astD, N-succinylglutamate 5-semialdehyde dehydrogenase (B2VJX8; by sequence model)
- Escherichia coli (strain 55989 / EAEC): astD, N-succinylglutamate 5-semialdehyde dehydrogenase (B7L6M0; by sequence model)
- Escherichia coli (strain ATCC 8739 / DSM 1576 / NBRC 3972 / NCIMB 8545 / WDCM 00012 / Crooks): astD, N-succinylglutamate 5-semialdehyde dehydrogenase (B1IPI4; by sequence model)
- Escherichia coli (strain K12 / DH10B): astD, N-succinylglutamate 5-semialdehyde dehydrogenase (B1XGK7; by sequence model)
- Escherichia coli (strain K12 / MC4100 / BW2952): astD, N-succinylglutamate 5-semialdehyde dehydrogenase (C4ZZA2; by sequence model)
- Escherichia coli (strain K12): astD, N-succinylglutamate 5-semialdehyde dehydrogenase (P76217; physiological direction left-to-right; curator inference; PMID:15808744, PMID:9696779)
- Escherichia coli (strain SE11): astD, N-succinylglutamate 5-semialdehyde dehydrogenase (B6IBG6; by sequence model)
- Escherichia coli (strain SMS-3-5 / SECEC): astD, N-succinylglutamate 5-semialdehyde dehydrogenase (B1LDY5; by sequence model)
- Escherichia coli (strain UTI89 / UPEC): astD, N-succinylglutamate 5-semialdehyde dehydrogenase (Q1RB47; by sequence model)
- Escherichia coli O127:H6 (strain E2348/69 / EPEC): astD, N-succinylglutamate 5-semialdehyde dehydrogenase (B7USC7; by sequence model)
- Escherichia coli O139:H28 (strain E24377A / ETEC): astD, N-succinylglutamate 5-semialdehyde dehydrogenase (A7ZML4; by sequence model)
- Escherichia coli O157:H7: astD, N-succinylglutamate 5-semialdehyde dehydrogenase (Q7ADE6; by sequence model)
- Escherichia coli O157:H7 (strain EC4115 / EHEC): astD, N-succinylglutamate 5-semialdehyde dehydrogenase (B5YQ33; by sequence model)
- Escherichia coli O17:K52:H18 (strain UMN026 / ExPEC): astD, N-succinylglutamate 5-semialdehyde dehydrogenase (B7N582; by sequence model)
- Escherichia coli O45:K1 (strain S88 / ExPEC): astD, N-succinylglutamate 5-semialdehyde dehydrogenase (B7MAV7; by sequence model)
- Escherichia coli O6:H1 (strain CFT073 / ATCC 700928 / UPEC): astD, N-succinylglutamate 5-semialdehyde dehydrogenase (Q8FH01; by sequence model)
- Escherichia coli O6:K15:H31 (strain 536 / UPEC): astD, N-succinylglutamate 5-semialdehyde dehydrogenase (Q0TH84; by sequence model)
- Escherichia coli O7:K1 (strain IAI39 / ExPEC): astD, N-succinylglutamate 5-semialdehyde dehydrogenase (B7NT31; by sequence model)
- Escherichia coli O8 (strain IAI1): astD, N-succinylglutamate 5-semialdehyde dehydrogenase (B7M1F8; by sequence model)
- Escherichia coli O81 (strain ED1a): astD, N-succinylglutamate 5-semialdehyde dehydrogenase (B7MVM5; by sequence model)
- Escherichia coli O9:H4 (strain HS): astD, N-succinylglutamate 5-semialdehyde dehydrogenase (A8A0T8; by sequence model)
- Escherichia fergusonii (strain ATCC 35469 / DSM 13698 / CCUG 18766 / IAM 14443 / JCM 21226 / LMG 7866 / NBRC 102419 / NCTC 12128 / CDC 0568-73): astD, N-succinylglutamate 5-semialdehyde dehydrogenase (B7LQ46; by sequence model)
- Hahella chejuensis (strain KCTC 2396): astD, N-succinylglutamate 5-semialdehyde dehydrogenase (Q2SKP1; by sequence model)
- Idiomarina loihiensis (strain ATCC BAA-735 / DSM 15497 / L2-TR): astD, N-succinylglutamate 5-semialdehyde dehydrogenase (Q5QVX3; by sequence model)
- Klebsiella pneumoniae subsp. pneumoniae (strain ATCC 700721 / MGH 78578): astD, N-succinylglutamate 5-semialdehyde dehydrogenase (A6T7T5; by sequence model)
- Legionella pneumophila (strain Corby): astD, N-succinylglutamate 5-semialdehyde dehydrogenase (A5ICK3; by sequence model)
- Legionella pneumophila (strain Lens): astD, N-succinylglutamate 5-semialdehyde dehydrogenase (Q5WVZ4; by sequence model)
- Legionella pneumophila (strain Paris): astD, N-succinylglutamate 5-semialdehyde dehydrogenase (Q5X4K4; by sequence model)
- Legionella pneumophila subsp. pneumophila (strain Philadelphia 1 / ATCC 33152 / DSM 7513): astD, N-succinylglutamate 5-semialdehyde dehydrogenase (Q5ZUT5; by sequence model)
- Marinobacter nauticus (strain ATCC 700491 / DSM 11845 / VT8) (Marinobacter aquaeolei): astD, N-succinylglutamate 5-semialdehyde dehydrogenase (A1U5W8; by sequence model)
- Novosphingobium aromaticivorans (strain ATCC 700278 / DSM 12444 / CCUG 56034 / CIP 105152 / NBRC 16084 / F199): astD, N-succinylglutamate 5-semialdehyde dehydrogenase (Q2G9T9; by sequence model)
- Paraburkholderia xenovorans (strain LB400): astD, N-succinylglutamate 5-semialdehyde dehydrogenase (Q141D3; by sequence model)
- Photobacterium profundum (strain SS9): astD, N-succinylglutamate 5-semialdehyde dehydrogenase (Q6LVE5; by sequence model)
- Photorhabdus laumondii subsp. laumondii (strain DSM 15139 / CIP 105565 / TT01) (Photorhabdus luminescens subsp. laumondii): astD, N-succinylglutamate 5-semialdehyde dehydrogenase (Q7N2G9; by sequence model)
- Pseudoalteromonas atlantica (strain T6c / ATCC BAA-1087): astD, N-succinylglutamate 5-semialdehyde dehydrogenase (Q15Y60; by sequence model)
- Pseudoalteromonas translucida (strain TAC 125): astD2, N-succinylglutamate 5-semialdehyde dehydrogenase 2 (Q3IC91; by sequence model); astD1, N-succinylglutamate 5-semialdehyde dehydrogenase 1 (Q3IFT7; by sequence model)
- Pseudomonas aeruginosa (strain ATCC 15692 / DSM 22644 / CIP 104116 / JCM 14847 / LMG 12228 / 1C / PRS 101 / PAO1): astD, N-succinylglutamate 5-semialdehyde dehydrogenase (O50174)
- Pseudomonas entomophila (strain DSM 28517 / CCUG 61470 / CECT 7985 / L48): astD, N-succinylglutamate 5-semialdehyde dehydrogenase (Q1I6Z5; by sequence model)
- Pseudomonas fluorescens (strain ATCC BAA-477 / NRRL B-23932 / Pf-5): astD, N-succinylglutamate 5-semialdehyde dehydrogenase (Q4K837; by sequence model)
- Pseudomonas fluorescens (strain Pf0-1): astD, N-succinylglutamate 5-semialdehyde dehydrogenase (Q3K885; by sequence model)
- Pseudomonas fluorescens (strain SBW25): astD, N-succinylglutamate 5-semialdehyde dehydrogenase (C3JXY7; by sequence model)
- Pseudomonas putida (strain ATCC 47054 / DSM 6125 / CFBP 8728 / NCIMB 11950 / KT2440): astD, N-succinylglutamate 5-semialdehyde dehydrogenase (Q88EI4; by sequence model)
- Pseudomonas putida (strain ATCC 700007 / DSM 6899 / JCM 31910 / BCRC 17059 / LMG 24140 / F1): astD, N-succinylglutamate 5-semialdehyde dehydrogenase (A5W0D5; by sequence model)
- Pseudomonas putida (strain GB-1): astD, N-succinylglutamate 5-semialdehyde dehydrogenase (B0KR47; by sequence model)
- Pseudomonas putida (strain W619): astD, N-succinylglutamate 5-semialdehyde dehydrogenase (B1JCH3; by sequence model)
- Pseudomonas savastanoi pv. phaseolicola (strain 1448A / Race 6) (Pseudomonas syringae pv. phaseolicola (strain 1448A / Race 6)): astD, N-succinylglutamate 5-semialdehyde dehydrogenase (Q48G19; by sequence model)
- Pseudomonas syringae pv. syringae (strain B728a): astD, N-succinylglutamate 5-semialdehyde dehydrogenase (Q4ZQH8; by sequence model)
- Pseudomonas syringae pv. tomato (strain ATCC BAA-871 / DC3000): astD, N-succinylglutamate 5-semialdehyde dehydrogenase (Q885J7; by sequence model)
- Salmonella agona (strain SL483): astD, N-succinylglutamate 5-semialdehyde dehydrogenase (B5F7J0; by sequence model)
- Salmonella arizonae (strain ATCC BAA-731 / CDC346-86 / RSK2980): astD, N-succinylglutamate 5-semialdehyde dehydrogenase (A9MFG0; by sequence model)
- Salmonella dublin (strain CT_02021853): astD, N-succinylglutamate 5-semialdehyde dehydrogenase (B5FJD6; by sequence model)
- Salmonella enteritidis PT4 (strain P125109): astD, N-succinylglutamate 5-semialdehyde dehydrogenase (B5QWI8; by sequence model)
- Salmonella gallinarum (strain 287/91 / NCTC 13346): astD, N-succinylglutamate 5-semialdehyde dehydrogenase (B5RAZ9; by sequence model)
- Salmonella heidelberg (strain SL476): astD, N-succinylglutamate 5-semialdehyde dehydrogenase (B4TGE2; by sequence model)
- Salmonella newport (strain SL254): astD, N-succinylglutamate 5-semialdehyde dehydrogenase (B4T3Z6; by sequence model)
- Salmonella paratyphi A (strain AKU_12601): astD, N-succinylglutamate 5-semialdehyde dehydrogenase (B5BA70; by sequence model)
- Salmonella paratyphi A (strain ATCC 9150 / SARB42): astD, N-succinylglutamate 5-semialdehyde dehydrogenase (Q5PHC0; by sequence model)
- Salmonella paratyphi B (strain ATCC BAA-1250 / SPB7): astD, N-succinylglutamate 5-semialdehyde dehydrogenase (A9N276; by sequence model)
- Salmonella paratyphi C (strain RKS4594): astD, N-succinylglutamate 5-semialdehyde dehydrogenase (C0Q6X8; by sequence model)
- Salmonella schwarzengrund (strain CVM19633): astD, N-succinylglutamate 5-semialdehyde dehydrogenase (B4TUC3; by sequence model)
- Salmonella typhi: astD, N-succinylglutamate 5-semialdehyde dehydrogenase (Q8Z6G1; by sequence model)
- Salmonella typhimurium (strain LT2 / SGSC1412 / ATCC 700720): astD, N-succinylglutamate 5-semialdehyde dehydrogenase (Q8ZPV0; by sequence model)
- Serratia proteamaculans (strain 568): astD, N-succinylglutamate 5-semialdehyde dehydrogenase (A8GFQ3; by sequence model)
- Shewanella baltica (strain OS155 / ATCC BAA-1091): astD, N-succinylglutamate 5-semialdehyde dehydrogenase (A3D039; by sequence model)
- Shewanella baltica (strain OS185): astD, N-succinylglutamate 5-semialdehyde dehydrogenase (A6WST7; by sequence model)
- Shewanella baltica (strain OS195): astD, N-succinylglutamate 5-semialdehyde dehydrogenase (A9L3U4; by sequence model)
- Shewanella baltica (strain OS223): astD, N-succinylglutamate 5-semialdehyde dehydrogenase (B8EBC2; by sequence model)
- Shewanella denitrificans (strain OS217 / ATCC BAA-1090 / DSM 15013): astD2, N-succinylglutamate 5-semialdehyde dehydrogenase 2 (Q12JA9; by sequence model); astD1, N-succinylglutamate 5-semialdehyde dehydrogenase 1 (Q12QD2; by sequence model)
- Shewanella frigidimarina (strain NCIMB 400): astD, N-succinylglutamate 5-semialdehyde dehydrogenase (Q07XY1; by sequence model)
- Shewanella halifaxensis (strain HAW-EB4): astD, N-succinylglutamate 5-semialdehyde dehydrogenase (B0TU38; by sequence model)
- Shewanella oneidensis (strain ATCC 700550 / JCM 31522 / CIP 106686 / LMG 19005 / NCIMB 14063 / MR-1): astD, N-succinylglutamate 5-semialdehyde dehydrogenase (Q8EJ54; by sequence model)
- Shewanella pealeana (strain ATCC 700345 / ANG-SQ1): astD, N-succinylglutamate 5-semialdehyde dehydrogenase (A8H8E0; by sequence model)
- Shewanella piezotolerans (strain WP3 / JCM 13877): astD, N-succinylglutamate 5-semialdehyde dehydrogenase (B8CIT6; by sequence model)
- Shewanella putrefaciens (strain CN-32 / ATCC BAA-453): astD, N-succinylglutamate 5-semialdehyde dehydrogenase (A4Y344; by sequence model)
- Shewanella sediminis (strain HAW-EB3): astD, N-succinylglutamate 5-semialdehyde dehydrogenase (A8FRE9; by sequence model)
- Shewanella sp. (strain ANA-3): astD, N-succinylglutamate 5-semialdehyde dehydrogenase (A0KST2; by sequence model)
- Shewanella sp. (strain W3-18-1): astD, N-succinylglutamate 5-semialdehyde dehydrogenase (A1RNU4; by sequence model)
- Shewanella woodyi (strain ATCC 51908 / MS32): astD, N-succinylglutamate 5-semialdehyde dehydrogenase (B1KDF2; by sequence model)
- Shigella boydii serotype 18 (strain CDC 3083-94 / BS512): astD, N-succinylglutamate 5-semialdehyde dehydrogenase (B2U3C8; by sequence model)
- Shigella boydii serotype 4 (strain Sb227): astD, N-succinylglutamate 5-semialdehyde dehydrogenase (Q321N8; by sequence model)
- Shigella dysenteriae serotype 1 (strain Sd197): astD, N-succinylglutamate 5-semialdehyde dehydrogenase (Q32G88; by sequence model)
- Shigella flexneri: astD, N-succinylglutamate 5-semialdehyde dehydrogenase (Q7UCI7; by sequence model)
- Shigella flexneri serotype 5b (strain 8401): astD, N-succinylglutamate 5-semialdehyde dehydrogenase (Q0T4V3; by sequence model)
- Sorangium cellulosum (strain So ce56) (Polyangium cellulosum (strain So ce56)): astD, N-succinylglutamate 5-semialdehyde dehydrogenase (A9EN94; by sequence model)
- Sphingopyxis alaskensis (strain DSM 13593 / LMG 18877 / RB2256) (Sphingomonas alaskensis): astD, N-succinylglutamate 5-semialdehyde dehydrogenase (Q1GV29; by sequence model)
- Vibrio atlanticus (strain LGP32) (Vibrio splendidus (strain Mel32)): astD, N-succinylglutamate 5-semialdehyde dehydrogenase (B7VLI4; by sequence model)
- Vibrio campbellii (strain ATCC BAA-1116): astD, N-succinylglutamate 5-semialdehyde dehydrogenase (A7MX96; by sequence model)
- Vibrio cholerae serotype O1 (strain ATCC 39315 / El Tor Inaba N16961): astD, N-succinylglutamate 5-semialdehyde dehydrogenase (Q9KNW4; by sequence model)
- Vibrio cholerae serotype O1 (strain ATCC 39541 / Classical Ogawa 395 / O395): astD, N-succinylglutamate 5-semialdehyde dehydrogenase (A5F529; by sequence model)
- Vibrio cholerae serotype O1 (strain M66-2): astD, N-succinylglutamate 5-semialdehyde dehydrogenase (C3LRS7; by sequence model)
- Vibrio parahaemolyticus serotype O3:K6 (strain RIMD 2210633): astD, N-succinylglutamate 5-semialdehyde dehydrogenase (Q87L22; by sequence model)
- Vibrio vulnificus (strain CMCP6): astD, N-succinylglutamate 5-semialdehyde dehydrogenase (Q8DCS9; by sequence model)
- Vibrio vulnificus (strain YJ016): astD, N-succinylglutamate 5-semialdehyde dehydrogenase (Q7MH21; by sequence model)
- Yersinia pestis: astD, N-succinylglutamate 5-semialdehyde dehydrogenase (Q9ZC68; by sequence model)
- Yersinia pestis (strain Pestoides F): astD, N-succinylglutamate 5-semialdehyde dehydrogenase (A4TJU5; by sequence model)
- Yersinia pestis bv. Antiqua (strain Angola): astD, N-succinylglutamate 5-semialdehyde dehydrogenase (A9QZ61; by sequence model)
- Yersinia pestis bv. Antiqua (strain Antiqua): astD, N-succinylglutamate 5-semialdehyde dehydrogenase (Q1C8A9; by sequence model)
- Yersinia pseudotuberculosis serotype I (strain IP32953): astD, N-succinylglutamate 5-semialdehyde dehydrogenase (Q66B19; by sequence model)
- Yersinia pseudotuberculosis serotype IB (strain PB1/+): astD, N-succinylglutamate 5-semialdehyde dehydrogenase (B2K296; by sequence model)
- Yersinia pseudotuberculosis serotype O:3 (strain YPIII): astD, N-succinylglutamate 5-semialdehyde dehydrogenase (B1JMD1; by sequence model)

Literature: PMID:3144259, PMID:15808744, PMID:7523119, PMID:9696779, PMID:9393691
